phenolic phthiodiolone (cpd16023) in ModelSEED biochemistry

formula C34H60O4, charge 0, mass 532.0

BiGG pphthdl

Formed in:
- H+ + phenolic phthiocerol precursor <=> CO2 + phenolic phthiodiolone (rxn10744)
Consumed in:
- NADPH + S-Adenosyl-L-methionine + phenolic phthiodiolone <=> NADP + S-Adenosyl-homocysteine + phenolphtiocerol (rxn10691)